De novo regulation design shows an effectiveness in altering plant secondary metabolism
A de novo regulation design shows an effectiveness in altering plant secondary metabolism. Mingzhuo Li, et al. J Adv Res. 2022 Mar;37:43-60. PMC9039656, F8

A model showing the distant pathway-cross regulation (DPCR) created for the downregulation of the biosynthesis of tobacco alkaloids in red tobacco plants. Regulation pathways created in red tobacco plants are featured by red colored solid arrows, “X” shape, and “T” blocks. The stacked PAP1 and TT8 as well as the endogenous NtTTG1 encode MYB, bHLH, and WD40 proteins, respectively, which form a complex to regulate two biosynthetic pathways. The regulation pathway (function I) is the activation of biosynthesis of anthocyanin. The regulation pathway (function II) is the DPCR that the MYB-bHLH-WD40 complex upregulates the endogenous NtJAZs leading to the reduction of MYC2 and the downregulation of EAR and the nicotine biosynthesis. In addition, The JA-JAZ-MYC regulatory pathway is indicated with green arrows starting with JA (greenish arrows). The feedback regulation of NtMYC2 indicated by a brownish bending arrow is proposed to activate the expression of NtJAZs. SCF: Skp/Cullin/F-box and COI1: coronatine insensitive 1.

Automatic matches of the figure's words to Homo sapiens gene names (unchecked): MYB, REG3A, RP9, PDAP1, LPIN1, METTL9, ZNF346, ERF, ETF1
